Dimethylallyl diphosphate biosynthesis in Bacillus pumilus (strain SAFR-032)

Class: Isoprenoid biosynthesis

Sub-pathway: dimethylallyl diphosphate from (2E)-4-hydroxy-3-methylbutenyl diphosphate
Step 1 of 1: 4-hydroxy-3-methylbut-2-enyl diphosphate reductase, gene ispH (BPUM_2249), UniProt A8FFA1, EC 1.17.7.4
  isopentenyl diphosphate + 2 oxidized [2Fe-2S]-[ferredoxin] + H2O = (2E)-4-hydroxy-3-methylbut-2-enyl diphosphate + 2 reduced [2Fe-2S]-[ferredoxin] + 2 H(+) [RHEA:24488]
  dimethylallyl diphosphate + 2 oxidized [2Fe-2S]-[ferredoxin] + H2O = (2E)-4-hydroxy-3-methylbut-2-enyl diphosphate + 2 reduced [2Fe-2S]-[ferredoxin] + 2 H(+) [RHEA:24825]
  Cofactors: [4Fe-4S] cluster
  Function: Catalyzes the conversion of 1-hydroxy-2-methyl-2-(E)-butenyl 4-diphosphate (HMBPP) into a mixture of isopentenyl diphosphate (IPP) and dimethylallyl diphosphate (DMAPP). Acts in the terminal step of the DOXP/MEP pathway for isoprenoid precursor biosynthesis.
  Evidence for the pathway: by sequence model
